A compound

Properties
  Formula: C7H7FO2S
  Exact mass: 174.0151
  Mol weight: 174.19

This compound is Phenylmethanesulfonyl fluoride.
KEGG compound C06747
Also called: Benzenemethanesulfonyl fluoride; PMSF

Cross-references
  CAS: 329-98-6
  PubChem: 8968
  PDB-CCD: PMF[PDBj]
  NIKKAJI: J150.773G
